ITGAL (integrin, alpha L (antigen CD11A (p180), lymphocyte function-associated antigen 1; alpha polypeptide))
Signalling relations curated in SPIKE. Organism: Homo sapiens.

- Interacts with: LTBR [PMID 14681455]; VHL (Y2H) [PMID 17145710]; ICAM3 (Y2H) [PMID 15728350, 17145710]; ICAM1 (IP) [PMID 16189514]; RANBP9 [PMID 14722085]